Organism: Homo sapiens

Regulation collected from pathway and interaction resources:
1. Signalling regulators without a cited paper, each activates [this gene product]: DYRK4, MAPK1 [Wang]; MAPK8 [PhosphoNetworks, Wang]
2. Binding partners, no direction known: ANG [BioGRID, HINT, HPRD, IntAct, Lit-BM-17; PMID 9311977, 2276743, 25193113, 2742853, 33961781, 10413501, 28514442]; RNASE1 [HINT, HPRD, IntAct, Lit-BM-17, SPIKE; PMID 11342552, 17350650, 29997244, 33961781, 9311977, 32814053, 16189514]; SDCBP [HuRI, IntAct; PMID 25416956, 29892012, 31515488, 32296183]

Intercellular roles and location: intracellular

Target: RNH1
Identifier: P13489
Protein name: Ribonuclease inhibitor